Pathway: UMP biosynthesis via de novo pathway
Organism: Kineococcus radiotolerans (strain ATCC BAA-149 / DSM 14245 / SRS30216)

Class: Pyrimidine metabolism

Sub-pathway: (S)-dihydroorotate from bicarbonate
Step 1 of 3: Carbamoyl phosphate synthase large chain, gene carB (Krad_3001), UniProt A6WCC6, EC 6.3.4.16, 6.3.5.5
  hydrogencarbonate + L-glutamine + 2 ATP + H2O = carbamoyl phosphate + L-glutamate + 2 ADP + phosphate + 2 H(+) [RHEA:18633]
  hydrogencarbonate + NH4(+) + 2 ATP = carbamoyl phosphate + 2 ADP + phosphate + 2 H(+) [RHEA:18029]
  Cofactors: Mg(2+), Mn(2+)
  Evidence for the pathway: by sequence model
Step 2 of 3: Aspartate carbamoyltransferase catalytic subunit, gene pyrB (Krad_3005), UniProt A6WCD0, EC 2.1.3.2
  carbamoyl phosphate + L-aspartate = N-carbamoyl-L-aspartate + phosphate + H(+) [RHEA:20013]
  Evidence for the pathway: by sequence model

Sub-pathway: orotate from (S)-dihydroorotate (quinone route)
Step 1 of 1: Dihydroorotate dehydrogenase (quinone), gene pyrD (Krad_3268), UniProt A6WD43, EC 1.3.5.2
  (S)-dihydroorotate + a quinone = orotate + a quinol [RHEA:30187]
  Cofactors: FMN
  Location: Cell membrane; Peripheral membrane protein
  Evidence for the pathway: by sequence model
